Organism: Pseudomonas aeruginosa PAO1
Source: PAMDB

Proteins
Aspartate-semialdehyde dehydrogenase (asd, PA3117); homoserine dehydrogenase (hom, PA3736); Threonine synthase (thrC, PA3735); Arginine:Pyruvate Transaminas, AruH ASPAT (aruH, PA4976); homoserine kinase (thrH, PA1757); Lysine-sensitive aspartokinase 3 (lysC, PA0904); Homoserine kinase (thrB, PA5495); probable aspartate-semialdehyde dehydrogenase (PA3116)

Metabolites
Hydrogen ion; ADP; ATP; Water; NADPH; NADP+; phosphate; L-Threonine; oxaloacetate; L-aspartate; L-Homoserine; alpha-Ketoglutarate; L-glutamate; L-aspartyl-4-phosphate; L-Aspartate-semialdehyde; O-phospho-L-homoserine

Pathway: superpathway of L-threonine biosynthesis (THRESYN-PWY)